Organism: Homo sapiens
Source: UniProt family, family

Members (4):
1. CATSPER1, CATSPER2, CATSPER3, CATSPER4

Category: Cation channel sperm-associated (TC 1.A.1.19)